SBML model, repository luiz-ladeira/reactome_to_celldesigner_converter: Insulin processing (part 2 of 2)

Publication: PMID 16714477, PMID 11815450, PMID 16549443, PMID 9631292, PMID 11815463
Annotated as: Reactome R-HSA-264876, GO:0030070

Generation of insulin containing secretory granules from newly synthesized proinsulin in the lumen of the endoplasmic reticulum (ER) involves formation of proinsulin intramolecular disulfide bonds, formation of proinsulin zinc calcium complexes, proteolytic cleavage of proinsulin to yield insulin and C peptide, and translocation of the granules across the cytosol to the plasma membrane (Dodson and Steiner 1998).Transcription of the human insulin gene INS is annotated as part of the pathway “Regulation of gene expression in beta cells” (see reaction R-HSA-211289). The preproinsulin mRNA is translated by ribosomes at the rough endoplasmic reticulum (ER) and the preproinsulin enters the secretion pathway by virtue of its signal peptide, which is co-translationally cleaved to yield proinsulin.In the process annotated here, within the ER, three intramolecular disulfide bonds form in proinsulin, mediated by P4HD (PDI1A) and ERO1B proteins. Correctly folded, disulfide-bonded proinsulin then moves via vesicles from the ER to the Golgi Complex where it forms complexes with zinc and calcium.Proinsulin zinc calcium complexes bud in vesicles from the trans Golgi to form immature secretory vesicles (secretory granules) in the cytosol. Within the immature granules, endoproteases PCKS1 and PCKS2 (Prohormone Convertases 1 and 2) cleave proinsulin at two sites and CPE (Carboxypeptidase E) removes additional amino acid residues to yield the cystine bonded A and B chains of mature insulin and the C peptide, which will be secreted with the insulin. The insulin zinc calcium complexes form insoluble crystals within the granule.The insulin containing secretory granules are then translocated across the cytosol to the inner surface of the plasma membrane. Translocation occurs initially by attachment of the granules to Kinesin 1, which motors along microtubules, and then by attachment to Myosin Va, which motors along the microfilaments of the cortical actin network.A pancreatic beta cell contains about 10,000 insulin granules of which about 1,000 are docked at the plasma membrane and 50 are readily releasable in immediate response to stimulation by glucose or other secretogogues. Docking is due to interaction between the Exocyst proteins EXOC3 on the granule membrane and EXOC4 on the plasma membrane. Exocytosis is accomplished by interaction between SNARE type proteins Syntaxin 1A and Syntaxin 4 on the plasma membrane and Synaptobrevin 2/VAMP2 on the granule membrane. Exocytosis is a calcium dependent process due to interaction of the calcium binding membrane protein Synaptotagmin V/IX with the SNARE type proteins.

2. ERO1B oxidizes P4HB: O2 [endoplasmic reticulum lumen] [endoplasmic reticulum lumen] + P4HB [endoplasmic reticulum lumen] [endoplasmic reticulum lumen] => H2O2 [endoplasmic reticulum lumen] [endoplasmic reticulum lumen] + HC53,56-P4HB [endoplasmic reticulum lumen] [endoplasmic reticulum lumen]
   catalyst: ERO1B [endoplasmic reticulum lumen] [endoplasmic reticulum lumen]
   Reactome R-HSA-9817575, GO:0015035, PMID 16407158, PMID 25091901, PMID 11707400, PMID 21091435, PMID 20308425, PMID 21145486
   ERO1B catalyzes the reduction of the disulfide bond in HC53,56-P4HB to form P4HB plus H2O2 (Gross et al. 2006; Mezghrani et al. 2001; Wang et al. 2011). Studies of knockout mutant mice are consistent with this role for ERO1B, while also suggesting that other oxidoreductases, not annotated here, could play a role in this process in vivo (Zito et al. 2010a b). See also the review of oxidative protein folding by Hudson et al. (2015).
3. Carboxypeptidase E hydrolyzes Insulin(57-89) to yield C-peptide (Insulin(57-87)): INS(57-89) [secretory granule lumen] [secretory granule lumen] + 2 H2O [secretory granule lumen] [secretory granule lumen] => L-Lys [secretory granule lumen] [secretory granule lumen] + C Peptide [secretory granule lumen] [secretory granule lumen] + L-Arg [secretory granule lumen] [secretory granule lumen]
   catalyst: CPE:Zn2+ [secretory granule membrane] [secretory granule membrane]
   Reactome R-HSA-9023159, GO:0004181, EC 3.4.17.1, EC 3.4.17.10, EC 3.4.17.17, EC 3.4.17.2, EC 3.4.17.21, EC 3.4.17.22, PMID 11462236, PMID 2822027, PMID 3896518
   The exopeptidase Carboxypeptidase E (CPE, also called Carboxypeptidase H) successively cleaves the C terminal arginine 89 and lysine 88 from insulin(57-89) to yield C peptide, which is released in equimolar amounts with mature insulin by vesicle exocytosis. The biochemical details of this reaction have been worked out for the rat protein (Davidson and Hutton 1987) and studies of variant forms of the human protein suggest the same function for human CPE Chen et al. 2001). The reaction occurs in immature secretory granules (Orci et al. 1985).
4. Carboxypeptidase E cleaves Insulin(25-56) to yield Insulin(25-54): 6x2xHC-INS(25-56):4xHC-INS(57-110):2xZn2+:1xCa2+ [secretory granule lumen] [secretory granule lumen] + 2 H2O [secretory granule lumen] [secretory granule lumen] => 6x2xHC-INS(25-54):4xHC-INS(57-110):2xZn2+:1xCa2+ [secretory granule lumen] [secretory granule lumen]
   catalyst: CPE:Zn2+ [secretory granule membrane] [secretory granule membrane]
   Reactome R-HSA-9023163, GO:0004181, EC 3.4.17.1, EC 3.4.17.10, EC 3.4.17.17, EC 3.4.17.2, EC 3.4.17.21, EC 3.4.17.22, PMID 11462236, PMID 3896518
   Carboxypeptidase E (CPE, also called Carboxypeptidase H) removes two arginine residues from the C-terminus of the B chain (Chen et al. 2001 and inferred from rat Cpe). The reaction occurs in immature secretory granules (Orci et al. 1985) Overall, proinsulin in proinsulin-zinc-calcium complexes is cleaved by endopeptidases PCSK1 (Prohormone Convertase 1/3) and PCSK2 (Prohormone Convertase 2). The exopeptidase CPE (Carboxypeptidase E, also called Carboxypeptidase H) removes 2 amino acids from the carboxyl termini of the resulting B chain (INS 25-56) and C-peptide (INS 57-87). In the major pathway of processing PCSK1 cleaves between the B chain and the C-peptide, CPE removes two arginine residues from the C-terminus of the B chain, PCSK2 cleaves between the C-peptide and the A chain (INS 90-1
5. Insulin secretory granule docks at the plasma membrane: 6xInsulin:2xZn2+:Ca2+ (post actin network) [secretory granule lumen] [secretory granule lumen] => 6xInsulin:2xZn2+:Ca2+ (docked granule) [secretory granule lumen] [secretory granule lumen]
   catalyst: Core SNARE Complex [plasma membrane] [plasma membrane]
   stimulator: TMEM27 [secretory granule membrane] [secretory granule membrane]
   Reactome R-HSA-9023173, GO:0000149
   Docking of secretory granules containing insulin occurs by interaction between EXOC3/Sec6 located on the membrane of the secretory granule and EXOC4/Sec8 located at the plasma membrane. Additional components (EXOC1, EXOC2, EXOC5, EXOC6, EXOC7, EXOC8) form the Exocyst Complex. A beta cell contains about 10 000 secretory granules. Of these, about 1000 are docked at the inner surface of the plasma membrane and a subset of about 100 docked granules form the "readily releasable" pool (granules which are released within about 5 minutes of glucose stimulation).
6. Proinsulin binds zinc and calcium forming Proinsulin:zinc:calcium: 6 6xHC-INS(25-110) [Golgi lumen] [Golgi lumen] + 2 Zn2+ [Golgi lumen] [Golgi lumen] + Ca2+ [Golgi lumen] [Golgi lumen] => 6xProinsulin:2xZn2+:1xCa2+ [Golgi lumen] [Golgi lumen]
   Reactome R-HSA-264976, PMID 2669954, PMID 10521251, PMID 14704853, PMID 9631292, PMID 16158220
   In the presence of high concentrations of zinc and calcium, proinsulin spontaneously forms soluble complexes containing 6 molecules of proinsulin, 2 zinc ions, and 1 calcium ion. Zinc Transporters ZnT5, ZnT6, and ZnT7 are found in the membrane of the Golgi in pancreatic cells (and also in many other cell types). They play a role in maintaining the high zinc concentration in the Golgi lumen and thus catalyze the formation of the proinsulin-zinc-calcium complex. Other transporters, such as the newly identified ZnT9 and ZnT10, may also be involved but this is presently unknown.
7. ZnT5 transports zinc into secretory granules in pancreatic beta cells: Zn2+ [cytosol] [cytosol] => Zn2+ [secretory granule lumen] [secretory granule lumen]
   catalyst: SLC30A5 [secretory granule membrane] [secretory granule membrane]
   Reactome R-HSA-437085, GO:0005385, PMID 11904301
   The human gene SLC30A5 encodes the zinc transporter ZnT5. This protein is widely expressed but is most abundant in pancreatic beta cells (Kambe T et al, 2002). In these cells, ZnT5 mediates the transport of zinc into secretory granules that contain insulin.
8. Proinsulin:Zinc:Calcium complex translocates to immature secretory granule: 6xProinsulin:2xZn2+:1xCa2+ [Golgi lumen] [Golgi lumen] => 6xProinsulin:2xZn2+:1xCa2+ [secretory granule lumen] [secretory granule lumen]
   Reactome R-HSA-265153, PMID 9631292, PMID 3896518
   Immature, clathrin-coated vesicles containing proinsulin-zinc-calcium complexes bud from the trans-golgi network (Dodson and Steiner 1998; Orsi et al. 1985).
9. PCSK1 cleaves proinsulin to yield Insulin(25-56) and Insulin(57-110): 6xProinsulin:2xZn2+:1xCa2+ [secretory granule lumen] [secretory granule lumen] + H2O [secretory granule lumen] [secretory granule lumen] => 6x2xHC-INS(25-56):4xHC-INS(57-110):2xZn2+:1xCa2+ [secretory granule lumen] [secretory granule lumen]
   catalyst: PC1:calcium cofactor [secretory granule lumen] [secretory granule lumen]
   Reactome R-HSA-9023196, GO:0004252, EC 3.4.19.1, EC 3.4.21.1, EC 3.4.21.10, EC 3.4.21.102, EC 3.4.21.20, EC 3.4.21.21, PMID 9207799, PMID 14617756, PMID 3896518
   PCSK1 cleaves C-terminal to arginine-56 in proinsulin to yield the B chain (plus two C-terminal arginine residues) and a peptide containing the C-peptide and the A chain ( Jackson et al. 2003, Jackson et al. 1997 and inferred from rat Pcsk1). The reaction occurs in immature secretory granules (Orci et al. 1985).Overall, proinsulin in proinsulin-zinc-calcium complexes is cleaved by endopeptidases PCSK1 (Prohormone Convertase 1/3) and PCSK2 (Prohormone Convertase 2). The exopeptidase CPE (Carboxypeptidase E, also called Carboxypeptidase H) removes 2 amino acids from the carboxyl termini of the resulting B chain (INS 25-56) and C-peptide (INS 57-87). In the major pathway of processing PCSK1 cleaves between the B chain and the C-peptide, CPE removes two arginine residues from the C-terminus of
10. ZnT8 transports zinc into the Golgi apparatus: Zn2+ [cytosol] [cytosol] => Zn2+ [Golgi lumen] [Golgi lumen]
   catalyst: SLC30A8 dimer [Golgi membrane] [Golgi membrane]
   Reactome R-HSA-437139, GO:1904257, GO:0005385, PMID 21713314, PMID 16984975, PMID 33485965
   Dimeric ZnT8/SLC30A8 mediates the transport of cytosolic Zn2+ into the lumen of the Golgi apparatus. The protein is expressed in human pancreatic beta cells and localizes with the Golgi apparatus and insulin-containing secretory granules (Bosco et al. 2010; Chimienti et al. 2006; Kambe et al. 2021).
11. PCSK2 cleaves Insulin(57-110) to yield Insulin(90-110) and C-peptide (Insulin(57-89)): 6x2xHC-INS(25-54):4xHC-INS(57-110):2xZn2+:1xCa2+ [secretory granule lumen] [secretory granule lumen] + H2O [secretory granule lumen] [secretory granule lumen] => 6 INS(57-89) [secretory granule lumen] [secretory granule lumen] + 6xInsulin:2xZn2+:Ca2+ [secretory granule lumen] [secretory granule lumen]
   catalyst: PCSK2 [secretory granule lumen] [secretory granule lumen]
   Reactome R-HSA-9023178, GO:0004252, EC 3.4.19.1, EC 3.4.21.1, EC 3.4.21.10, EC 3.4.21.102, EC 3.4.21.20, EC 3.4.21.21, PMID 7626024, PMID 9166668, PMID 8916141, PMID 3896518, PMID 1528899
   PCSK2 (Prohormone Convertase 2) cleaves C-terminal to arginine-89 between the C-peptide and the A-chain (INS 90-110) (Smeekens et al. 1992, Bailyes et al. 1995, Itoh et al. 1996, Kaufmann et al. 1997 and inferred from rat Pcsk2). The reaction occurs in immature secretory granules (Orci et al. 1985).Overall, proinsulin in proinsulin-zinc-calcium complexes is cleaved by endopeptidases PCSK1 (Prohormone Convertase 1/3) and PCSK2 (Prohormone Convertase 2). The exopeptidase CPE (Carboxypeptidase E, also called Carboxypeptidase H) removes 2 amino acids from the carboxyl termini of the resulting B chain (INS 25-56) and C-peptide (INS 57-87). In the major pathway of processing PCSK1 cleaves between the B chain and the C-peptide, CPE removes two arginine residues from the C-terminus of the B chain,
12. ZnT5 transports zinc into the golgi apparatus: Zn2+ [cytosol] [cytosol] => Zn2+ [Golgi lumen] [Golgi lumen]
   catalyst: SLC30A5 dimer [Golgi membrane] [Golgi membrane]
   Reactome R-HSA-9820566, GO:1904257, GO:0005385, PMID 21713314, PMID 11904301, PMID 33485965
   Dimeric ZnT5/SLC30A5 mediates the transport of cytosolic Zn2+ into the lumen of the Golgi apparatus. The protein is expressed in human pancreatic beta cells and localizes with the Golgi apparatus and insulin-containing secretory granules (Bosco et al. 2010; Kambe et al. 2002; Kambe et al. 2021).
13. Exocyst complex formation: EXOC2 [plasma membrane] [plasma membrane] + EXOC4 [plasma membrane] [plasma membrane] + EXOC5 [cytosol] [cytosol] + EXOC7 [plasma membrane] [plasma membrane] + EXOC3 [secretory granule membrane] [secretory granule membrane] + EXOC1 [plasma membrane] [plasma membrane] + EXOC8 [plasma membrane] [plasma membrane] + EXOC6 [plasma membrane] [plasma membrane] => Exocyst Complex [plasma membrane] [plasma membrane]
   Reactome R-HSA-265177, PMID 16714477, PMID 15878854, PMID 11493706
   A beta cell contains about 10 000 secretory granules. Of these, about 1000 are docked at the inner surface of the plasma membrane and a subset of about 100 docked granules form the "readily releasable" pool (granules which are released within about 5 minutes of glucose stimulation). As inferred from rat MIN6 cells, docking occurs by interaction between EXOC3/Sec6 located on the membrane of the secretory granule and EXOC4/Sec8 located at the plasma membrane (Tsuboi et al. 2005). Additional components (EXOC1, EXOC2, EXOC5, EXOC6, EXOC7, EXOC8) form the Exocyst Complex. EXOC7 binds the plasma membrane (Matern et al. 2001).
14. Proinsulin translocates from the endoplasmic reticulum to the Golgi: 6xHC-INS(25-110) [endoplasmic reticulum lumen] [endoplasmic reticulum lumen] => 6xHC-INS(25-110) [Golgi lumen] [Golgi lumen]
   Reactome R-HSA-265010, PMID 3896518, PMID 9631292
   Correctly folded, disulfide-bonded proinsulin in the endoplasmic reticulum moves to the Golgi apparatus via COPII-coated ER to Golgi transport vesicles that bud from the endoplasmic reticulum (Dodson and Steiner 1998; Orci et al. 1985).
15. Insulin secretory granule translocates to cell cortex: 6xInsulin:2xZn2+:Ca2+ [secretory granule lumen] [secretory granule lumen] => 6xInsulin:2xZn2+:Ca2+ [secretory granule lumen] [secretory granule lumen]
   catalyst: KIF5B-like proteins [cytosol] [cytosol]
   Reactome R-HSA-265160, GO:0003777, PMID 16714477
   Insulin-containing secretory vesicles are translocated along microtubules (polymerized tubulin) from the trans-golgi to the cellular cortex. Motor activity is provided by Dynamin-1 but the complex that connects the secretory granule to the Kinesin-1 is not yet fully known. The process is stimulated by intracellular calcium ions (Ca2+).
16. Insulin secretory granule translocates across the cortical actin network: 6xInsulin:2xZn2+:Ca2+ [secretory granule lumen] [secretory granule lumen] => 6xInsulin:2xZn2+:Ca2+ (post actin network) [secretory granule lumen] [secretory granule lumen]
   catalyst: MYO5A:MYRIP:RAB27A [cytosol] [cytosol]
   Reactome R-HSA-9023171, GO:0000146, EC 5.6.1.8
   Insulin-containing secretory granules are bound to Myosin Va via Rab27a in a complex of uncertain composition. Myosin Va motors along the cortical actin network (actin at the periphery of the cytoplasm), carrying the granules to the inner surface of the plasma membrane (inferred from mouse MIN6 cells).
17. SLC30A8 transports Zn2+ from cytosol to secretory granule: Zn2+ [cytosol] [cytosol] => Zn2+ [secretory granule lumen] [secretory granule lumen]
   catalyst: SLC30A8 [secretory granule membrane] [secretory granule membrane]
   Reactome R-HSA-437136, GO:0005385, PMID 16984975, PMID 16158222
   The human SLC30A8 gene encodes the zinc transporter ZnT8 which is specifically expressed in pancreatic beta cells (Chimienti et al. 2005). Zinc is required for zinc-insulin crystallization within secretory vesicles of these cells. After glucose stimulation, large amounts of zinc are secreted locally in the extracellular matrix together with insulin. It has been suggested that this co-secreted zinc plays a role in islet cell paracrine and/or autocrine communication (Chimienti F et al, 2006). Loss of function mutations in SLC30A8 are strongly protective against type 2 diabetes, suggesting SLC20A8 inhibition as a therapeutic target in T2D prevention. (Flannick et al. 2014).